Pathway figure: S1PR signaling pathways in liver regeneration and HCC progression
Paper: Critical Roles of the Sphingolipid Metabolic Pathway in Liver Regeneration, Hepatocellular Carcinoma Progression and Therapy. Hiroyuki Nojima, et al. Cancers (Basel). 2024 Mar;16(5). PMC10931359, F3
Text mining of the figure suggests these Homo sapiens genes: S1PR1, S1PR2, S1PR3, RHO, CDH1

Caption: S1PR signaling pathways in liver regeneration and HCC progression. Sphingosine-1-phosphate (S1P) acts as a lipid mediator of various cellular responses such as cell cycle, proliferation, and migration, and acts primarily through S1P receptors (S1PR1 to S1PR3). S1PR1 mediates cell migration via the Gi/Rac pathway, whereas S1PR2 mediates inhibition of migration via the G12/13/Rho pathway. SIPR3 also promotes cell migration via the Gi/Rac or Ras/ERK pathway. S1PR1 overexpression was positively correlated with vimentin and MMP-9 expression and negatively correlated with E-cadherin expression. In addition, S1PR1 overexpression induced EMT and enhanced tumor invasion and cancer stemness
